Protein modification in Methanocaldococcus jannaschii (strain ATCC 43067 / DSM 2661 / JAL-1 / JCM 10045 / NBRC 100440) (Methanococcus jannaschii)

Class: Protein modification

Member: [Methyl coenzyme M reductase]-L-arginine C-5-methyltransferase, gene MJ0841, UniProt Q58251, EC 2.1.1.379
  L-arginyl-[methyl-coenzyme M reductase] + AH2 + 2 S-adenosyl-L-methionine = (5S)-C-methyl-L-arginyl-[methyl-coenzyme M reductase] + 5'-deoxyadenosine + L-methionine + A + S-adenosyl-L-homocysteine + 2 H(+) [RHEA:66028]
  Cofactors: [4Fe-4S] cluster
  Function: Radical SAM methyltransferase that is responsible for the C(5)-methylation of 'Arg-274' of the methyl-coenzyme M reductase (MCR) subunit alpha McrA. This post-translational methylation, despite being not essential in vivo, plays a role for the stability and structural integrity of MCR.
  Evidence for the pathway: by similarity
